Simplified scheme of the pathways of complement activation
Complement inhibition: a promising concept for cancer treatment. Ruben Pio, et al. Semin Immunol. ;25(1):54-64. PMC3733085, F2

Simplified scheme of the pathways of complement activation. Patternrecognition molecules such as Clq, MBL (mannose-binding lectin), or ficolins bind to surface structures and initiate the formation of the classical C3 convertase. The alternative C3 convertase results from spontaneous hydrolysis of C3 (tick-over). C3 convertases cleave C3 into C3b and C3a. Deposition of C3b leads to the generation of additional C3 convertases (self-amplification) and the C5 convertase, which cleaves C5 into C5a and C5b. In the terminal pathway, interactions between components C5b, C6, C7, C8, and C9 lead to the formation of the lytic membrane attack complex (MAC). The C3b degradation fragments iC3b and C3d participate in phagocytosis and are linked to adaptive immune responses. While the C3b and its degradation fragment iC3b participate in both phagocytosis and in adaptive immune response, the C3dg fragment is only involved in adaptive immune responses. The anaphylatoxins C3a and C5a trigger immune reactions upon binding to their receptors (C3aR, C5aR, C5L2). Complement regulators (indicated in red) prevent unwanted complement activation (C1INH: CI inhibitor; C4BP: C4 binding protein; FI: Factor I; FH: Factor H).

Candidate Homo sapiens genes, from OCR of the figure and alias matching: C3, C1R, C1S, FH, CD46, CD55, C5
Candidate Mus musculus genes, from OCR of the figure and alias matching: C3, C4bp, fh, Cd46, Cd55
